One subsystem of Parageobacillus thermoglucosidasius NCIMB 11955 genome-scale model (BioModels BIOMD0000001084), a genome-scale metabolic model of Parageobacillus thermoglucosidasius: 24 reactions and 36 genes.

1. Isocitrate:NADP+ oxidoreductase (decarboxylating), EC 1.1.1.42
   Isocitrate + NADP+ <-> CO2 + 2-Oxoglutarate + NADPH  (cytosol)
   Genes: RTMO02228

2. oxoglutarate dehydrogenase (succinyl-transferring), EC 1.2.4.2
   2-Oxoglutarate + Thiamine diphosphate + H+ -> 3-Carboxy-1-hydroxypropyl-ThPP + CO2  (cytosol)
   Genes: RTMO00874

3. oxoglutarate dehydrogenase (succinyl-transferring), EC 1.2.4.2
   Enzyme N6-(lipoyl)lysine + 3-Carboxy-1-hydroxypropyl-ThPP + H+ <-> S-Succinyldihydrolipoamide-E + Thiamine diphosphate  (cytosol)
   Genes: RTMO00874

4. succinyl-CoA:enzyme N6-(dihydrolipoyl)lysine S-succinyltransferase, EC 2.3.1.61
   S-Succinyldihydrolipoamide-E + CoA <-> Dihydrolipoamide-E + Succinyl-CoA + H+  (cytosol)
   Genes: RTMO00873

5. acetyl-CoA:enzyme N6-(dihydrolipoyl)lysine S-acetyltransferase, EC 2.3.1.12
   S-Acetyldihydrolipoamide-E + CoA <-> Dihydrolipoamide-E + Acetyl-CoA  (cytosol)
   Genes: RTMO01601 or RTMO00137 or RTMO00828 or RTMO03629

6. acetyl-CoA:oxaloacetate C-acetyltransferase (thioester-hydrolysing), EC 2.3.3.16, 2.3.3.1, 2.3.3.3
   CoA + Citrate + H+ <-> Water + Acetyl-CoA + Oxaloacetate  (cytosol)
   Genes: RTMO02229

7. ATP:oxaloacetate carboxy-lyase (transphosphorylating, EC 4.1.1.49
   ATP + Oxaloacetate + H+ -> CO2 + Phosphoenolpyruvate + ADP  (cytosol)
   Genes: RTMO05053

8. (S)-malate:NAD+ oxidoreductase, EC 1.1.1.37, 1.1.1.299
   (S)-Malate + NAD+ <-> Oxaloacetate + NADH + H+  (cytosol)
   Genes: RTMO02227

9. enzyme N6-(dihydrolipoyl)lysine:NAD+ oxidoreductase, EC 1.8.1.4
   Dihydrolipoamide-E + NAD+ <-> Enzyme N6-(lipoyl)lysine + NADH + H+  (cytosol)
   Genes: RTMO00135 or RTMO00827 or RTMO01152

10. pyruvate dehydrogenase (acetyl-transferring), EC 1.2.4.1
   Enzyme N6-(lipoyl)lysine + 2-Hydroxyethyl-ThPP <-> S-Acetyldihydrolipoamide-E + Thiamine diphosphate  (cytosol)
   Genes: RTMO00831 or RTMO03630 or RTMO04026 or RTMO00138 or RTMO00139 or RTMO00832

11. pyruvate:thiamin diphosphate acetaldehydetransferase (decarboxylating), EC 1.2.4.1, 2.2.1.6, 4.1.1.1
   Pyruvate + Thiamine diphosphate + H+ -> 2-Hydroxyethyl-ThPP + CO2  (cytosol)
   Genes: RTMO00831 or RTMO00549 or RTMO03630 or RTMO02719 or RTMO00138 or RTMO04026 or RTMO00139 or RTMO02716 or RTMO00832

12. pyruvate:[dihydrolipoyllysine-residue acetyltransferase]-lipoyllysine 2-oxidoreductase (decarboxylating, acceptor-acetylating), EC 1.2.4.1
   Enzyme N6-(lipoyl)lysine + Pyruvate + H+ -> S-Acetyldihydrolipoamide-E + CO2  (cytosol)
   Genes: RTMO05981

13. Succinate:CoA ligase (ADP-forming), EC 6.2.1.5
   CoA + ATP + Succinate <-> Succinyl-CoA + ADP + Orthophosphate  (cytosol)
   Genes: RTMO04156 or RTMO04574

14. 2-oxoglutarate:ferredoxin oxidoreductase (decarboxylating), EC 1.2.7.3
   CoA + 2 Oxidized + 2-Oxoglutarate -> CO2 + 2 Reduced + Succinyl-CoA + H+  (cytosol)
   Genes: RTMO05986

15. Pyruvate:carbon-dioxide ligase (ADP-forming), EC 6.4.1.1
   ATP + Pyruvate + HCO3- -> Oxaloacetate + H+ + ADP + Orthophosphate  (cytosol)
   Genes: RTMO00810

16. succinate:quinone oxidoreductase, EC 1.3.5.1
   Menaquinone + Succinate <-> Menaquinol + Fumarate  (cytosol)
   Genes: RTMO04978 or RTMO04977 or RTMO04976

17. (S)-malate hydro-lyase (fumarate-forming), EC 4.2.1.2
   Water + Fumarate <-> (S)-Malate  (cytosol)
   Genes: RTMO00614

18. (S)-Malate:FAD oxidoreductase, EC 1.1.5.4
   (S)-Malate + FAD -> Oxaloacetate + FADH2  (cytosol)
   Genes: RTMO00531

19. (S)-malate:quinone oxidoreductase, EC 1.1.5.4
   Menaquinone + (S)-Malate -> Menaquinol + Oxaloacetate  (cytosol)
   Genes: RTMO05977

20. (S)-Malate:oxygen oxidoreductase, EC 1.1.5.4
   (S)-Malate + Oxygen -> H2O2 + Oxaloacetate  (cytosol)
   Genes: RTMO05982

21. isocitrate hydro-lyase (cis-aconitate-forming), EC 4.2.1.3
   Isocitrate <-> Water + cis-Aconitate  (cytosol)
   Genes: RTMO03752

22. citrate hydro-lyase (cis-aconitate-forming), EC 4.2.1.3
   Water + cis-Aconitate <-> Citrate  (cytosol)
   Genes: RTMO03752

23. dihydrolipoylprotein:NAD+ oxidoreductase, EC 1.8.1.4
   Dihydrolipoylprotein + NAD+ -> Lipoylprotein + NADH + H+  (cytosol)
   Genes: RTMO00135 or RTMO01152 or RTMO00827

24. Succinate dehydrogenase, EC 1.3.5.1
   Menaquinone [cytosol] + FADH2 [cytosol] + 2 Proton [extracellular space] -> Menaquinol [cytosol] + FAD [cytosol] + 2 H+ [cytosol]
   Genes: RTMO06046

Genes: RTMO00831, RTMO00549, RTMO03630, RTMO02719, RTMO00138, RTMO04026, RTMO00139, RTMO02716, RTMO00832, RTMO02228, RTMO05053, RTMO02227, RTMO00810, RTMO02229, RTMO04156, RTMO04574, RTMO04978, RTMO04977, RTMO04976, RTMO00874, RTMO00614, RTMO00531, RTMO03752, RTMO01601, RTMO00137, RTMO00828, RTMO03629, RTMO00873, RTMO00135, RTMO01152, RTMO00827, RTMO05977, RTMO05981, RTMO05982, RTMO05986, RTMO06046

Subsystem: 00020 - Citrate cycle (TCA cycle)